Pathway figure: Proposed pathway of quercetin in preventing CKD
Paper: Quercetin prevents chronic kidney disease on mesangial cells model by regulating inflammation, oxidative stress, and TGF-β1/SMADs pathway. Wahyu Widowati, et al. PeerJ. 2022;10:e13257. PMC9167587, F6
Candidate Homo sapiens genes, from OCR of the figure and alias matching: SMAD2, SMAD3, SMAD4, SMAD7

Caption: *Glucose induction could cause the inflammation and oxidative stress on mesangial cells. Cells inflammation induce the level of TNF-α, as oxidative stress increases the level of MDA on the cells, and cells fibrosis increase the level of TGF-β1. The increase of TGF-β1 level induce the expression of R-SMADS and Co-SMADS, while repress the I-SMADS expression. On glucose-induced mesangial cells, quercetin therapy reduced the levels of TGF-B1, TNF-A, and MDA. As it represses TGF-1, quercetin also reduces SMAD2, SMAD3, SMAD4, and increases SMAD7 expression. R-SMADS: receptor-regulated SMADS (SMAD 1, 2, 3, 5, and 8). C0-SMADS: common-mediator SMADS (SMAD4). I-SMADS: Inhibitor SMADS (SMAD 6 and 7).
